Modes of action and diagnostic value of miRNAs in sepsis
Modes of action and diagnostic value of miRNAs in sepsis. Nikolaos Antonakos, et al. Front Immunol. 2022;13:951798. PMC9389448, F2

miRNA biogenesis via canonical and non-canonical pathways. In the canonical pathway, pri-miRNAs are turned into pre-miRNAs by the action of DGCR8 and Drosha within the nucleus. Intronic miRNAs can originate from host mRNA transcripts and processed into pre-miRNA by the spliceosome. Pre-miRNAs are exported into the cytoplasm through an exportin-5/RanGTP-dependent way, and are processed into mature miRNAs by Dicer with eventually RNA binding protein cofactors TRBP or PACT. In non-canonical pathways, shRNAs are cleaved by the DGCR8/Drosha complex and exported into the cytoplasm by exportin-1 before Dicer processing. Mature miRNAs bind to AGO proteins forming RISCs, which in turn silence or cleave mRNAs. Alternatively, miRNA-AGO complexes are exported out of the cell via vesicles (exosomes or microvesicles) or as vesicle-free complexes. miRNAs binding to HDLs are actively secreted. AGO-free miRNAs can be exported out of the cell as well. AGO, Argonaute; DGCR8, DiGeorge syndrome critical region gene 8; HDL, high density lipoproteins; miRNA, microRNA; mRNA, messenger RNA; PACT, protein kinase RNA activator; pre-miRNA, precursor-miRNA; Ran, Ras-related nuclear protein; RISC, RNA induced silencing complex; shRNA, small hairpin RNA; TRBP, transactivation response RNA binding protein. The Figure was created on BioRender.com.

Possible Homo sapiens genes, matched automatically to the figure's text: DGCR8, DROSHA, RAN, AGO2
Possible Mus musculus genes, matched automatically to the figure's text: Dgcr8, Drosha, Ran, Ago2
